Relations of Homo sapiens SNORD54 in Comparative Toxicogenomics Database, through Pathway Commons

SNORD54 is affected by (-)-epigallocatechin 3-gallate [PMID 22079256]; Resveratrol [PMID 23557933]; cisplatin [PMID 27392435]; potassium chromate [PMID 22079256].